Relations of Homo sapiens ACVRL1 in Comparative Toxicogenomics Database, through Pathway Commons
Gene-to-gene relations here were derived automatically, often by joining two papers through a shared chemical. They need not mean that one gene acts on the other.

ACVRL1 changes the state of CASP3 [PMID 34524572]; MAPK1 [PMID 34524572]; MAPK3 [PMID 34524572].
ACVRL1 controls expression of BECN1 [PMID 34524572]; MAP1LC3B [PMID 34524572]; MTOR [PMID 34524572]; PTEN [PMID 34524572].
ACVRL1 has its expression controlled by AHR; INS [PMID 28628672].
ACVRL1 is affected by 2,2',5,5'-tetrachlorobiphenyl [PMID 36804509]; 2,2-(2-Chlorophenyl-4'-chlorophenyl)-1,1-dichloroethene [PMID 19422813]; 3-isobutyl-1-methyl-7H-xanthine [PMID 28628672]; Aflatoxin B2 alpha [PMID 30157460]; Arsenic Trioxide [PMID 18231732]; CGP 52608 [PMID 28238834]; DDD [PMID 19422813]; DDE [PMID 19422813]; N(alpha)-methyl-L-tryptophan [PMID 31054353]; Polystyrenes [PMID 25102311]; aldrin [PMID 19422813]; all-trans-retinoic acid [PMID 15498508]; atrazine [PMID 22378314]; benzo[a]pyrene [PMID 27901495]; benzo[a]pyrene diol epoxide I [PMID 20382639]; beta-naphthoflavone [PMID 32858204]; bisphenol A [PMID 28628672, 30951980, 32156529, 36232920]; cadmium atom [PMID 35301059]; cobalt dichloride [PMID 19320972]; dexamethasone [PMID 25047013, 28628672]; dieldrin [PMID 19422813]; dioxygen [PMID 27103661]; entinostat [PMID 27188386]; hydroquinone O-beta-D-glucopyranoside [PMID 17103032]; indometacin [PMID 28628672].
ACVRL1 is affected by kojic acid [PMID 16595896]; perfluorohexanesulfonic acid [PMID 25812627]; perfluorononanoic acid [PMID 25812627]; perfluorooctane-1-sulfonic acid [PMID 25812627]; perfluorooctanoic acid [PMID 25812627]; propanal [PMID 26079696]; raloxifene hydrochloride [PMID 20135064]; silicon dioxide [PMID 25895662]; tamibarotene [PMID 15498508]; valproic acid [PMID 29154799].
ACVRL1 is in a complex with RORA.